Signaling by Secretin
Organism: Homo sapiens
Source: CellPhoneDB v5

Ligand -> receptor pairs (+ joins subunits):
- SCT -> VIPR1 (ligand-receptor)
- SCT -> VIPR2 (ligand-receptor)
- SCT -> SCTR (ligand-receptor)

Ligand-side genes: SCT (Secretin)
Receptor genes: SCTR (Secretin receptor); VIPR1 (Vasoactive intestinal polypeptide receptor 1); VIPR2 (Vasoactive intestinal polypeptide receptor 2)